# keratan sulfate 1,4-beta-D-galactanohydrolase
KEGG reaction R07805

Equation:
Keratan sulfate + H2O <=> Keratan sulfate + G01945

Compounds:
- H2O (C00001, H2O)
- Keratan sulfate (C00573, (C28H46N2O29S3)n)

Pathways:
- Glycosaminoglycan degradation (map00531)
- Metabolic pathways (map01100)

Modules:
- Keratan sulfate degradation (M00079)

Enzymes:
- keratan-sulfate endo-1,4-beta-galactosidase (EC 3.2.1.103)
